acetaminophen glucuronide
Mus musculus, Comparative Toxicogenomics Database, MeSH C037386

Interactions in context:
- ABCC3 protein affects the export of acetaminophen glucuronide (PMID 16250050)
- OGT gene mutant form inhibits the reaction [Acetaminophen results in increased abundance of acetaminophen glucuronide] (PMID 29325178)

Effects on cell and tissue processes:
- [Acetaminophen affects response to paracetamol] which results in increased abundance of acetaminophen glucuronide, in Liver (PMID 29739258)
- [Guanabenz results in decreased response to paracetamol] which results in increased abundance of acetaminophen glucuronide, in Plasma (PMID 31524377)
- [tanshinone results in increased xenobiotic metabolic process] which results in increased abundance of acetaminophen glucuronide, in Kidney (PMID 35243748)
